Transcription factor: BCL3 (BCL3 transcription coactivator)
Species: Homo sapiens
Database: TRRUST v2
Content: regulatory links found by sentence-based text mining and checked by hand

Activated targets (1):
- EGFR (epidermal growth factor receptor): PMID 17881446

Repressed targets (2):
- CTCF (CCCTC-binding factor): PMID 21912613
- NFKB1 (nuclear factor kappa B subunit 1): PMID 11387332, 14573596, 7896265

Targets, direction not stated (2):
- MYB (MYB proto-oncogene, transcription factor): PMID 9694711
- RELA (RELA proto-oncogene, NF-kB subunit): PMID 7896265
